Organism: Mus musculus

Ligands in cell-cell communication lists:
- Camp (Cathelicidin antimicrobial peptide): listed by Cain 2020, CellTalkDB, LIANA mouse consensus, OmniPath ligrecextra, Skelly 2018; stimulation; PMID 30847383, 15067080, 16493063, 18765670
- Bgn (Biglycan): listed by CellTalkDB, ConnectomeDB2025; inferred from the human pair; PMID 19605353
- Adenosine triphosphate: listed by MEBOCOST; metabolite receptor; PMID 24335194

Receptor: P2rx7
Protein name: P2X purinoceptor 7